MNXR136254: isohexadecanoyl-Diacylglycerol kinase

Reaction: ATP (MNXM3) + 1,2-Diisohexadecanoyl-sn-glycerol (MNXM7959) = ADP (MNXM40333) + 1,2-diisohexadecanoyl-sn-glycerol 3-phosphate (MNXM6581)
Not balanced or not checked.
EC numbers: 2.7.1.107 (diacylglycerol kinase (ATP))

The same reaction in each source database:
- ModelSEED rxn10258 (isohexadecanoyl-Diacylglycerol kinase): ATP + 1,2-Diisohexadecanoyl-sn-glycerol = ADP + 1,2-diisohexadecanoyl-sn-glycerol 3-phosphate
